# 5,7-Diacetamido-3,5,7,9-tetradeoxy-L-glycero-D-galacto-non-2-ulosonic acid
KEGG compound C22255
Also called: Di-N-acetyl-8-epilegionaminic acid; N,N'-Diacetyl-8-epilegionaminate; 8eLeg5Ac7Ac

## Properties
* Formula: C13H22N2O8
* Exact mass: 334.1376
* Mol weight: 334.32

## Reactions
* 2,4-Diacetamido-2,4,6-trideoxy-beta-L-gulose + Phosphoenolpyruvate + H2O <=> 5,7-Diacetamido-3,5,7,9-tetradeoxy-L-glycero-D-galacto-non-2-ulosonic acid + Orthophosphate (R12565, EC 2.5.1.-)
* CTP + 5,7-Diacetamido-3,5,7,9-tetradeoxy-L-glycero-D-galacto-non-2-ulosonic acid <=> CMP-5,7-diacetamido-3,5,7,9-tetradeoxy-L-glycero-D-galacto-non-2-ulosonic acid + Diphosphate (R12568, EC 2.7.7.-)

## Pathways
* O-Antigen nucleotide sugar biosynthesis (map00541)
* Metabolic pathways (map01100)
* Biosynthesis of nucleotide sugars (map01250)

## Modules
* CMP-8eLeg5Ac7Ac biosynthesis, UDP-GlcNAc => CMP-8eLeg5Ac7Ac (M01008)

## Cross-references
* PubChem: 433774475
